Reaction: Palmitoyl-CoA + 2 Malonyl-CoA <-> 3 Coenzyme A + 2 CO2 + Palmitoyl triketide pyrone (SABIO-RK)

Mycobacterium tuberculosis: Acyltransferases (EC 2.3.1), pks18 (P9WPF1). Source: A new family of type III polyketide synthases in Mycobacterium tuberculosis (PMID 12941968).
  - Malonyl-CoA + Palmitoyl-CoA => CO2 + Palmitoyl triketide pyrone + Coenzyme A; recombinant; pH 7.5, 30 °C; Km(Palmitoyl-CoA) 5.4e-06 M, concentration(unknown compound) 0.6 mg/ml, kcat/Km(Palmitoyl-CoA) 4.886e+04 M^-1 s^-1, concentration(Palmitoyl-CoA) 5e-07 to 0.0002 M, concentration(Malonyl-CoA) 0.0001 M, kcat 0.2638 s^-1